# Phosphoribosylaminoimidazole carboxylase ATPase subunit (purK, PA5425)

Organism: Pseudomonas aeruginosa PAO1
General function: Involved in phosphoribosylaminoimidazole carboxylase activity
Specific function: Possesses an ATPase activity that is dependent on the presence of AIR (aminoimidazole ribonucleotide). The association of purK and purE produces an enzyme complex capable of converting AIR to CAIR efficiently under physiological condition

## Gene Ontology
Function: adenyl nucleotide binding; adenyl ribonucleotide binding; ATP binding; binding; carbon-carbon lyase activity; carboxy-lyase activity; catalytic activity; lyase activity; nucleoside binding; phosphoribosylaminoimidazole carboxylase activity; purine nucleoside binding
Process: 'de novo' IMP biosynthetic process; cellular nitrogen compound metabolic process; IMP biosynthetic process; metabolic process; nitrogen compound metabolic process; nucleobase, nucleoside and nucleotide metabolic process; nucleobase, nucleoside, nucleotide and nucleic acid metabolic process; nucleoside phosphate metabolic process; nucleotide metabolic process; purine nucleoside monophosphate biosynthetic process; purine nucleotide biosynthetic process; purine nucleotide metabolic process; purine ribonucleoside monophosphate biosynthetic process